Published model iRS605_fixed: Pyrimidine catabolism
Organism: an organism that the file does not name
1 reaction.
The model file names no subsystems; reactions are grouped by the subsystem or pathway that their identifiers have in BiGG, VMH, KEGG or MetaCyc, so a group may be only a fragment of its pathway.

1. 5-Methylcytosine aminohydrolase
   5-Methylcytosine + H2O + H+ <-> Ammonium + Thymine  (cytosol)